Pathway figure: Cell motility in cancer invasion and metastasis: insights from simple model organisms
Paper: Cell motility in cancer invasion and metastasis: insights from simple model organisms. Christina H. Stuelten, et al. Nat Rev Cancer. 2018 May;18(5):296-312. PMC6790333, Figure 5 |
Possible Homo sapiens genes, matched automatically to the figure's text: CDH1, TNF, SRC, FOS, WG

Caption: Metastasis models in Drosophila melanogaster have revealed that a variety of stresses activate the Jun N-terminal kinase (Jnk) pathway, which at high levels of signalling can lead to apoptosis. Alternatively, at lower levels or in the presence of oncogenic Ras, the Jnk pathway leads to autonomous and non-autonomous proliferation, expression of matrix metalloproteinases (MMPs), loss of E-cadherin and increased motility. Thus, the Jnk pathway is central to metastatic spread in the fly and likely also in human cancer. BMP, bone morphogenetic protein; Dpp, decapentaplegic; Hid, Head involution defective; Jak, Janus kinase; Jnkk, Jnk kinase; Jnkkk, Jnkk kinase; pJun, phosphorylated Jun; ROS, reactive oxygen species; Rpr, Reaper; RTK, receptor tyrosine kinase; Stat, signal transducer and activator of transcription; TNF, tumour necrosis factor; Upd, unpaired; Wg, Wingless; Yap1, Yes-associated protein 1; Zfh2, zinc-finger homeodomain 2.
